MNXR101569: Inositol 1,4-bisphosphate nuclear transport (diffusion)

Reaction: 1D-myo-inositol 1,4-bisphosphate [side 1] = 1D-myo-inositol 1,4-bisphosphate [side 2]
Mass and charge balanced. Transport between compartments.
Compounds:
- 1D-myo-inositol 1,4-bisphosphate (MNXM1103941; chebi:58282), C6H10O12P2, charge -4, SMILES O=P([O-])([O-])O[C@H]1[C@H](O)[C@@H](O)[C@H](OP(=O)([O-])[O-])[C@@H](O)[C@H]1O

The same reaction in each source database:
- BiGG MI14Ptn (Inositol 1,4-bisphosphate nuclear transport (diffusion)): 1D-myo-Inositol 1,4-bisphosphate [nucleus] = 1D-myo-Inositol 1,4-bisphosphate [cytosol]
- BiGG SK_mi14p_c (Demand for (1R,2R,3R,4R,5R,6S)-2,3,5,6-Tetrahydroxy-4-(Phosphonatooxy)Cyclohexyl Phosphate): 1D-myo-Inositol 1,4-bisphosphate [model boundary] = 1D-myo-Inositol 1,4-bisphosphate [cytosol]
- VMH MI14Ptn: (1R,2R,3R,4R,5R,6S)-2,3,5,6-tetrahydroxy-4-(phosphonatooxy)cyclohexyl phosphate [cytosol] => (1R,2R,3R,4R,5R,6S)-2,3,5,6-tetrahydroxy-4-(phosphonatooxy)cyclohexyl phosphate [nucleus]
